Reaction: H2O + 5-PP-InsP5 <-> Phosphate + myo-Inositol hexakisphosphate (SABIO-RK)
KEGG Reaction: R05779
MetaNetX Reaction: MNXR103044
Rhea Reaction: 22384 22387 22385 22386
MetaCyc Reaction: RXN-10964

Homo sapiens: diphosphoinositol-polyphosphate diphosphatase (EC 3.6.1.52), NUDT3 (O95989). Source: The diadenosine hexaphosphate hydrolases from Schizosaccharomyces pombe and Saccharomyces cerevisiae are homologues of the human diphosphoinositol polyphosphate phosphohydrolase. Overlapping substrate specificities in a MutT-type protein (PMID 10419486).
  - H2O + 5-PP-InsP5 => myo-Inositol hexakisphosphate + Phosphate; recombinant; pH 7.2, 37 °C; Km(5-PP-InsP5) 4.2e-09 ± 4e-10 M, kcat/Km(5-PP-InsP5) 0.00474 M^-1 s^-1, kcat 0.2 ± 0.01 s^-1
Saccharomyces cerevisiae: diphosphoinositol-polyphosphate diphosphatase (EC 3.6.1.52), SIW14 (P53965). Source: Structural and biochemical characterization of Siw14: A protein-tyrosine phosphatase fold that metabolizes inositol pyrophosphates (PMID 29540476).
  - 5-PP-InsP5 + H2O => Phosphate + myo-Inositol hexakisphosphate
  - H2O + 5-PP-InsP5 => Phosphate + myo-Inositol hexakisphosphate
  - 5-PP-InsP5 + H2O => myo-Inositol hexakisphosphate + Phosphate
  - 5-PP-InsP5 + H2O => Phosphate + myo-Inositol hexakisphosphate; recombinant; 30 °C; kcat/Km(5-PP-InsP5) 1.25e+05 M^-1 s^-1, kcat 1.31 ± 0.14 s^-1, Km(5-PP-InsP5) 1.04e-05 ± 2.9e-06 M, concentration(5-PP-InsP5) 1.3e-06 to 8e-05 M
  - 5-PP-InsP5 + H2O => myo-Inositol hexakisphosphate + Phosphate; recombinant; 30 °C; kcat/Km(5-PP-InsP5) 1.14e+05 M^-1 s^-1, kcat 1.32 ± 0.12 s^-1, Km(5-PP-InsP5) 1.16e-05 ± 2.7e-06 M, concentration(5-PP-InsP5) 1.3e-06 to 8e-05 M
Saccharomyces cerevisiae: diphosphoinositol-polyphosphate diphosphatase (EC 3.6.1.52), DDP1 (Q99321). Source: The diadenosine hexaphosphate hydrolases from Schizosaccharomyces pombe and Saccharomyces cerevisiae are homologues of the human diphosphoinositol polyphosphate phosphohydrolase. Overlapping substrate specificities in a MutT-type protein (PMID 10419486).
  - H2O + 5-PP-InsP5 => Phosphate + myo-Inositol hexakisphosphate; recombinant; pH 7.2, 37 °C; kcat/Km(5-PP-InsP5) 0.0002 M^-1 s^-1, kcat 0.06 ± 0.01 s^-1, Km(5-PP-InsP5) 3.1e-08 ± 6e-09 M
Schizosaccharomyces pombe: diphosphoinositol-polyphosphate diphosphatase (EC 3.6.1.52), aps1 (Q09790). Source: The diadenosine hexaphosphate hydrolases from Schizosaccharomyces pombe and Saccharomyces cerevisiae are homologues of the human diphosphoinositol polyphosphate phosphohydrolase. Overlapping substrate specificities in a MutT-type protein (PMID 10419486).
  - H2O + 5-PP-InsP5 => Phosphate + myo-Inositol hexakisphosphate; recombinant; pH 7.2, 37 °C; kcat/Km(5-PP-InsP5) 0.00053 M^-1 s^-1, Km(5-PP-InsP5) 3.1e-08 ± 3e-09 M, kcat 0.17 ± 0.02 s^-1